MNXR108237: prenyl-diphosphate diphosphohydrolase

Reaction: diphosphate (MNXM11) + Prenol (MNXM737753) = Prenyl diphosphate (MNXM21146) + H2O (WATER)
Not balanced or not checked.
EC numbers: 3.1.7.1 (prenyl-diphosphatase)

The same reaction in each source database:
- KEGG R03541 (prenyl-diphosphate diphosphohydrolase): Prenyl diphosphate + H2O <=> Prenol + Diphosphate
